MNXR158098: UDP-Glucuronosyltransferase (UGT) cytosolic (hyocholic acid)

Reaction: Hyocholic acid-6glucuronide, HCA-6G + UDP = Hyocholic acid + UDP-alpha-D-glucuronate
Not balanced or not checked.

The same reaction in each source database:
- BiGG HCA6GSc (UDP-Glucuronosyltransferase (UGT) cytosolic (hyocholic acid)): UDP C9H11N2O12P2 + Hyocholic acid-6glucuronide, HCA-6G = UDP-D-glucuronate + Hyocholic acid; gamma-Muricholate
- BiGG HCA6GSr (UDP-Glucuronosyltransferase (UGT) ER (hyocholic acid)): UDP C9H11N2O12P2 + Hyocholic acid-6glucuronide, HCA-6G = UDP-D-glucuronate + Hyocholic acid; gamma-Muricholate
